One subsystem of plata_orig_xml (BioModels MODEL2408040005), a genome-scale metabolic model of an unnamed organism: 14 reactions and 12 genes.

1. Phosphoglucomutase, EC 5.4.2.2
   D Glucose 1 phosphate <-> D Glucose 6 phosphate  (cytoplasm)
   Genes: PF10_0122

2. Glucose 6-phosphate dehydrogenase, EC 1.1.1.49
   D Glucose 6 phosphate + Nicotinamide adenine dinucleotide phosphate -> 6 phospho D glucono 1 5 lactone + H + Nicotinamide adenine dinucleotide phosphate reduced  (cytoplasm)
   Genes: PF14_0511

3. 6-phosphogluconolactonase, EC 3.1.1.31
   6 phospho D glucono 1 5 lactone + H2O -> 6 Phospho D gluconate + H  (cytoplasm)
   Genes: PF14_0511

4. phosphogluconate dehydrogenase (decarboxylating), EC 1.1.1.44
   6 Phospho D gluconate + Nicotinamide adenine dinucleotide phosphate -> CO2 + Nicotinamide adenine dinucleotide phosphate reduced + D Ribulose 5 phosphate  (cytoplasm)
   Genes: PF14_0520

5. Ribulose-phosphate 3-epimerase, EC 5.1.3.1
   D Ribulose 5 phosphate <-> D Xylulose 5 phosphate  (cytoplasm)
   Genes: PFL0960w

6. Transketolase, EC 2.2.1.1
   alpha D Ribose 5 phosphate + D Xylulose 5 phosphate <-> Glyceraldehyde 3 phosphate + s7p  (cytoplasm)
   Genes: PFF0530w

7. Transketolase, EC 2.2.1.1
   D Erythrose 4 phosphate + D Xylulose 5 phosphate <-> D Fructose 6 phosphate + Glyceraldehyde 3 phosphate  (cytoplasm)
   Genes: PFF0530w

8. Ribose-5-phosphate isomerase, EC 5.3.1.6
   alpha D Ribose 5 phosphate <-> D Ribulose 5 phosphate  (cytoplasm)
   Genes: PFE0730c

9. Deoxyribose-phosphate aldolase, EC 4.1.2.4
   2 Deoxy D ribose 5 phosphate -> Acetaldehyde + Glyceraldehyde 3 phosphate  (cytoplasm)
   Genes: PF10_0210

10. Phosphoglucomutase, EC 5.4.2.2
   alpha D Ribose 1 phosphate <-> alpha D Ribose 5 phosphate  (cytoplasm)
   Genes: PF10_0122

11. Phosphoribosylpyrophosphate synthetase, EC 2.7.6.1
   ATP + alpha D Ribose 5 phosphate -> AMP + H + 5 Phospho alpha D ribose 1 diphosphate  (cytoplasm)
   Genes: (PF13_0143) or (PF13_0157)

12. Ribose 1-phosphokinase
   ATP + alpha D Ribose 1 phosphate -> ADP + H + D Ribose 1 5 bisphosphate  (cytoplasm)

13. gluconokinase, EC 2.7.1.12
   ATP + D_Gluconate -> 6 Phospho D gluconate + ADP + H  (cytoplasm)
   Genes: PF13_0269

14. Phosphofructokinase, EC 2.7.1.11
   ATP + tag6p_D -> ADP + H + tagdp_D  (cytoplasm)
   Genes: (PF11_0294) or (PFI0755c)

Subsystem: Carbohydrates PentosePhosphateCycle